Pathway figure: Preliminary construction of a regulatory network of miRNAs in the pathogenesis of nucleus pulposus degeneration - a review based on data mining
Paper: Preliminary construction of a regulatory network of miRNAs in the pathogenesis of nucleus pulposus degeneration - a review based on data mining. Yingjun Guo, et al. Am J Transl Res. 2021;13(9):9919-9931. PMC8507033, F2
Text mining of the figure suggests these Homo sapiens genes: ATG7, PTEN, MTOR, FOXO1, GAS5, BAX, EEF2, TSHZ3, HOXD10

Caption: Apoptosis/Proliferation regulatory network in NPCs with miRNAs. miR-27a and miR-21 affect the activity of Akt pathway through targeted regulation of PTEN and PI3K respectively, and finally affect the autophagy through mTOR pathway. Meanwhile, miR-21 can also inhibit the autophagy by inhibiting the transformation of LC3-I to LC3-II. Similarly, miR-129-3p can also inhibit the occurrence of autophagy by inhibiting the expression of Beclin-1. All of the above miRNAs can indirectly regulate the process of apoptosis by affecting autophagy. On the other hand, miR-143-5p, miR-155 and miR-486-5p can indirectly regulate the expression of key apoptotic molecules such as Bax, Bcl-2 and Caspase-3 through different pathways, thus affecting the degree of apoptosis. miR-125-1-3p inhibits cell proliferation by inhibiting the expression of TSHZ3, whereas miR-10b promotes cell proliferation by inhibiting the expression of HOXD10.
